L-histidine degradation into L-glutamate in Rhodospirillum centenum (strain ATCC 51521 / SW)

Class: Amino-acid degradation

Sub-pathway: N-formimidoyl-L-glutamate from L-histidine
Step 1 of 3: Histidine ammonia-lyase, gene hutH (RC1_3238), UniProt B6IWC6, EC 4.3.1.3
  L-histidine = trans-urocanate + NH4(+) [RHEA:21232]
  Location: Cytoplasm
  Evidence for the pathway: by sequence model
